Reaction: L-leucine + floxuridine = 5'-L-Leucyl-floxuridine + H2O
Not balanced or not checked.
Compounds:
- L-leucine (MNXM1106761; chebi:57427), C6H13NO2, charge 0, SMILES CC(C)C[C@H]([NH3+])C(=O)[O-]
- floxuridine (MNXM6122; chebi:60761), C9H11FN2O5, charge 0, SMILES O=C1NC(=O)N([C@H]2C[C@H](O)[C@@H](CO)O2)C=C1F
- 5'-L-Leucyl-floxuridine (MNXM166503; sabiorkM:27702)
- H2O (WATER; mnx:WATER), H2O, charge 0, SMILES [H]O[H]

The same reaction in each source database:
- SABIO-RK: H2O + 5'-L-Leucyl-floxuridine = L-Leucine + 5-Fluorodeoxyuridine

Names: carboxylesterase
EC numbers: 3.1.1.1 (carboxylesterase)
Source identifiers: SABIO-RK 12412
MetaNetX MNXR131302
